Hydrogen Peroxide
Chlorocebus aethiops, Comparative Toxicogenomics Database, MeSH D006861

Hydrogen Peroxide results in increased localization of protein:
- FOXO1 (PMID 15788402)

Hydrogen Peroxide affects the localization of protein:
- KPNA2 (PMID 34696514)
